RHPN1 (rhophilin, Rho GTPase binding protein 1)
Signalling relations curated in SPIKE. Organism: Homo sapiens.

- Interacts with: KRT15 (IP) [PMID 16189514]; TRIM37 (IP) [PMID 16189514, 16713569]; CALCOCO2 (Y2H) [PMID 16189514, 17145710]; CNKSR1 (IP) [PMID 16189514]; EFEMP2 (IP) [PMID 16189514, 16713569]